Possible Homo sapiens genes, matched automatically to the figure's text: BGN, GPI, PGPEP1, G6PD, UBL4A, ANTXR1, PGD, WDTC1, GAPDH, NR0B2, DECR1

Caption: Figure
Paper: Quantitative modeling of pentose phosphate pathway response to oxidative stress reveals a cooperative regulatory strategy. Julien Hurbain, et al. iScience. 2022 Aug 19;25(8):104681. PMC9287814, GA1
Pathway figure: Quantitative modeling of pentose phosphate pathway response to oxidative stress reveals a cooperative regulatory strategy
